Automatic matches of the figure's words to Homo sapiens gene names (unchecked): IL32, IL6, IL4, CSF3, IL3, IL12B, TGFB1, IL13, IL12A, IFNA1, IFNL1, IL22, CSF2, TNF, CXCL8, IL1B, IL10, IL15, IL18, IL5, IL23A, IL26, IL2, IL27, IL20, IL21, IL25, IFNB1, IL1A, IL24, NELFCD

Caption: Canonical pathway diagram for role of cytokines in mediating communication between immune cells from the IPA Knowledge base is overlaid with gene expression-fold change values at (A) 2 h, (B) 24 h, and (C) 72 h. Green denotes down-regulation, while red denotes up-regulation. Grayed-out icons indicate that gene transcript was expressed, but did not meet the 0.5 log-fold cut-off criterion.
Paper: Comprehensive analysis of the transcriptional response of human decidual cells to lipopolysaccharide stimulation. Katherine P. Himes, et al. J Reprod Immunol. ;93(1):17-27. PMC4266326, F2a
Pathway figure: Comprehensive analysis of the transcriptional response of human decidual cells to lipopolysaccharide stimulation
